(3E,8Z,11Z,14Z,17Z)-eicosapentaenoyl-CoA = (2E,8Z,11Z,14Z,17Z)-eicosapentaenoyl-CoA
Rhea reaction RHEA:84783

Left side:
- (3E,8Z,11Z,14Z,17Z)-eicosapentaenoyl-CoA [(3E,8Z,11Z,14Z,17Z)-icosapentaenoyl-CoA(4−)]: CHEBI:233702; formula C41H60N7O17P3S, charge -4; SMILES CC/C=C\C/C=C\C/C=C\C/C=C\CCC/C=C/CC(=O)SCCNC(=O)CCNC(=O)[C@H](O)C(C)(C)COP(=O)([O-])OP(=O)([O-])OC[C@H]1O[C@@H](n2cnc3c(N)ncnc32)[C@H](O)[C@@H]1OP(=O)([O-])[O-]
Right side:
- (2E,8Z,11Z,14Z,17Z)-eicosapentaenoyl-CoA [(2E,8Z,11Z,14Z,17Z)-icosapentaenoyl-CoA(4−)]: CHEBI:76458; formula C41H60N7O17P3S, charge -4; SMILES CC/C=C\C/C=C\C/C=C\C/C=C\CCCC/C=C/C(=O)SCCNC(=O)CCNC(=O)[C@H](O)C(C)(C)COP(=O)([O-])OP(=O)([O-])OC[C@H]1O[C@@H](n2cnc3c(N)ncnc32)[C@H](O)[C@@H]1OP(=O)([O-])[O-]
Reaction SMILES (left to right): CC/C=C\C/C=C\C/C=C\C/C=C\CCC/C=C/CC(=O)SCCNC(=O)CCNC(=O)[C@H](O)C(C)(C)COP(=O)([O-])OP(=O)([O-])OC[C@H]1O[C@@H](N2C=NC3=C2N=CN=C3N)[C@H](O)[C@@H]1OP(=O)([O-])[O-]>>CC/C=C\C/C=C\C/C=C\C/C=C\CCCC/C=C/C(=O)SCCNC(=O)CCNC(=O)[C@H](O)C(C)(C)COP(=O)([O-])OP(=O)([O-])OC[C@H]1O[C@@H](N2C=NC3=C2N=CN=C3N)[C@H](O)[C@@H]1OP(=O)([O-])[O-]
Status: preliminary, chemically balanced.
Comment: Inferred from experimental evidence in parent RHEA:45228.
Specific form of: a (3E)-enoyl-CoA = a 4-saturated (2E)-enoyl-CoA (RHEA:45228)

Literature: PMID:10760462, PMID:35951481
